Eif4h (MGI:MGI:1341822)
GO-CAM causal activity model. Organism: Mus musculus.

Annotated activities:
- Eif4h acts causally upstream of or within developmental growth [mutant phenotype: PMID 22234171]
- Eif4h acts causally upstream of or within sexual reproduction [mutant phenotype: PMID 22234171]